Pathway figure: Prominent signaling pathways involved with PDAC tumoral compartment and stromal compartment crosstalk
Paper: Aberrant signaling pathways in pancreatic cancer: A two compartment view. Angela L. McCleary-Wheeler, et al. Mol Carcinog. ;51(1):25-39. PMC3253704, F1
Automatic matches of the figure's words to Homo sapiens gene names (unchecked): KRAS, SMO, SHH

Caption: Schematic representation of prominent signaling pathways involved with PDAC tumoral compartment and stromal compartment crosstalk. Induction of some of these pathways by RAS activation is a contributing factor. The cells of the tumoral compartment can both respond to TGF-β pathway activation as well as produce ligand that can then act in a paracrine fashion to affect cells of the stromal compartment. Likewise, cells of the tumoral compartment can respond to Hh activation and also produced ligand to affect the surrounding stromal cells. Chemokines and growth factors produced by inflammatory cells, fibroblasts, and PSCs can stimulate NF-κB signaling in cells of both compartments. Likewise, these cells can produce chemokines and growth factors to further stimulate NF-κB signaling in a paracrine manner. This schematic greatly simplifies the complexity of this crosstalk but highlights its importance in function of both cellular compartments.
